Based on the findings from Figures  and , we summarized the proposed underlying mechanism of oxidative stress downstream signalling pathway participated in brain damage in setting of acute IS
Melatonin against acute ischaemic stroke dependently via suppressing both inflammatory and oxidative stress downstream signallings. Kuan‐Hung Chen, et al. J Cell Mol Med. 2020 Sep;24(18):10402-10419. PMC7521217, F10

Based on the findings from Figures and , we summarized the proposed underlying mechanism of oxidative stress downstream signalling pathway participated in brain damage in setting of acute IS. Mel = melatonin; ROS = reactive oxygen species (ROS); ASK1 = apoptosis signal‐regulating kinase 1; MMK = mitogen‐activated protein kinase kinase; DRP1 = dynamin‐related protein 1

Possible Homo sapiens genes, matched automatically to the figure's text: ME1, EME1, C9, BAX
